Caption: Model for the proposed function of AtMYC2 and ERF1 in cross-talk regulation of the JA and JA/ET pathways in Arabidopsis. Herbivore and pathogenic attack promote a transient increase of both JA and ethylene. JA is involved in systemic activation of wound-responsive genes, and ethylene prevents local expression of these genes. A positive interaction between JA and ethylene is involved in activation of the JA/ET-pathway regulated genes in response to necrotrophic pathogen attack. Whereas ERF1 activates JA/ET-regulated gene expression (), AtMYC2 is involved in activation of JA-regulated genes and also in repression of JA/ET-induced gene expression. Arrows and bars indicate positive and negative interactions, respectively. A possible function of ERF1 in repression of the JA-regulated pathway is indicated by a question mark. (OGAs) Oligogalacturonides; (JA) jasmonic acid; (ET) ethylene.
Paper: Conserved MYC transcription factors play a key role in jasmonate signaling both in tomato and Arabidopsis. Marta Boter, et al. Genes Dev. 2004 Jul 1;18(13):1577-1591. PMC443520, F7
Pathway figure: Model for the proposed function of AtMYC2 and ERF1 in cross-talk regulation of the JA and JA/ET pathways in Arabidopsis
